Pentose phosphate pathway
Bacteria and Archaea, COG database 2024

Orthologous groups:
- TktA: Transketolase (COG0021; category carbohydrate transport and metabolism; PDB 1AY0)
- Rpe: Pentose-5-phosphate-3-epimerase (COG0036; category carbohydrate transport and metabolism; PDB 1H1Y)
- RpiA: Ribose 5-phosphate isomerase (COG0120; category carbohydrate transport and metabolism; PDB 1KS2)
- TalA: Transaldolase/fructose-6-phosphate aldolase (COG0176; category carbohydrate transport and metabolism; PDB 1F05)
- Gnd: 6-phosphogluconate dehydrogenase (COG0362; category carbohydrate transport and metabolism; PMID 25329577; PDB 2ZYA)
- NagB: 6-phosphogluconolactonase/Glucosamine-6-phosphate isomerase/deaminase (COG0363; category carbohydrate transport and metabolism; PMID 24163345; PDB 2RI0)
- Zwf: Glucose-6-phosphate 1-dehydrogenase (COG0364; category carbohydrate transport and metabolism; PMID 18950999; PDB 5B7W)
- RpiB: Ribose 5-phosphate isomerase RpiB (COG0698; category carbohydrate transport and metabolism; PDB 1NN4)
